Phenylalanyl-tRNA synthetase alpha chain (FRS2, YFL022C, UniProt P15625); also called Phenylalanine--tRNA ligase alpha chain, PheRS

Organism: Saccharomyces cerevisiae S288C
EC: 6.1.1.20
Location: Cytoplasm
General function: Involved in nucleotide binding
Specific function: ATP + L-phenylalanine + tRNA(Phe) = AMP + diphosphate + L-phenylalanyl-tRNA(Phe)

Metabolites
Adenosine monophosphate; Adenosine triphosphate; Pyrophosphate; L-Phenylalanine

Gene Ontology
Component: cell part; intracellular part; cytoplasm
Function: ligase activity, forming aminoacyl-tRNA and related compounds; catalytic activity; aminoacyl-tRNA ligase activity; nucleotide binding; ligase activity; binding; nucleoside binding; purine nucleoside binding; nucleic acid binding; adenyl nucleotide binding; RNA binding; adenyl ribonucleotide binding; tRNA binding; ATP binding; phenylalanine-tRNA ligase activity; ligase activity, forming carbon-oxygen bonds
Process: phenylalanyl-tRNA aminoacylation; metabolic process; cellular macromolecule metabolic process; macromolecule metabolic process; RNA metabolic process; ncRNA metabolic process; tRNA metabolic process; biosynthetic process; tRNA aminoacylation; tRNA aminoacylation for protein translation; macromolecule biosynthetic process; cellular macromolecule biosynthetic process; translation

References
PMID 3049607, PMID 7670463, PMID 2644133, PMID 9298649, PMID 18407956